MNXR192898: capsaicin synthase

Reaction: 5 H(+) + Nordihydrocapsaicin + CoA = vanillylamine + 7-methyloctanoyl-CoA
Mass and charge balanced.
Compounds:
- H(+) (MNXM1; mnx:PROTON), H, charge 1, SMILES [H+]
- Nordihydrocapsaicin (MNXM64922; chebi:174101), C17H27NO3, charge 0, SMILES COC1=C(O)C=CC(CNC(=O)CCCCCC(C)C)=C1
- CoA (MNXM727276; chebi:57287), C21H32N7O16P3S, charge -4, SMILES CC(C)(COP(=O)([O-])OP(=O)([O-])OC[C@H]1O[C@@H](N2C=NC3=C2N=CN=C3N)[C@H](O)[C@@H]1OP(=O)([O-])[O-])[C@@H](O)C(=O)NCCC(=O)NCCS
- vanillylamine (MNXM6475; chebi:149596), C8H12NO2, charge 1, SMILES COC1=C(O)C=CC(C[NH3+])=C1
- 7-methyloctanoyl-CoA (MNXM746270; chebi:140734), C30H52N7O17P3S, charge 0, SMILES CC(C)CCCCCC(=O)SCCNC(=O)CCNC(=O)[C@H](O)C(C)(C)COP(=O)(O)OP(=O)(O)OC[C@H]1O[C@@H](N2C=NC3=C2N=CN=C3N)[C@H](O)[C@@H]1OP(=O)(O)O
EC numbers: 2.3.2.35 (capsaicin synthase)

The same reaction in each source database:
- MetaCyc RXN-21143: 7-methyloctanoyl-CoA + vanillylamine => nordihydrocapsacin + coenzyme A + H+
